Biotin biosynthesis in Chlorobium chlorochromatii (strain CaD3)

Class: Cofactor biosynthesis

Sub-pathway: biotin from 7,8-diaminononanoate
Step 2 of 2: Biotin synthase, gene bioB (Cag_0078), UniProt Q3ANX4, EC 2.8.1.6
  (4R,5S)-dethiobiotin + (sulfur carrier)-SH + 2 reduced [2Fe-2S]-[ferredoxin] + 2 S-adenosyl-L-methionine = (sulfur carrier)-H + biotin + 2 5'-deoxyadenosine + 2 L-methionine + 2 oxidized [2Fe-2S]-[ferredoxin] [RHEA:22060]
  Cofactors: [4Fe-4S] cluster, [2Fe-2S] cluster
  Function: Catalyzes the conversion of dethiobiotin (DTB) to biotin by the insertion of a sulfur atom into dethiobiotin via a radical-based mechanism.
  Evidence for the pathway: by sequence model
